MNXR204018: reaction in the MetaNetX namespace

Reaction: 5-fluorouracil (MNXM1368741) [side 1] + H(+) (MNXM1) [side 1] + NADPH (MNXM738702) [side 2] = NADP(+) (MNXM5) [side 2] + 5,6-Dihydro-5-fluorouracil (MNXM6119) [side 1]
Mass and charge balanced. Transport between compartments.

The same reaction in each source database:
- VMH 56DFURADHepp: Nicotinamide adenine dinucleotide phosphate [cytosol] + 5,6-Dihydro-5-fluorouracil [periplasm] => Nicotinamide adenine dinucleotide phosphate - reduced [cytosol] + h [periplasm] + 5-Fluorouracil [periplasm]
